SBML model, repository sybila/biodivine-boolean-models: Zerrouk2023 - Large scale computational modeling of the M2 synovial macrophage in rheumatoid arthritis (part 1 of 2)

Publication: PMID 38272919

Created by CaSQ 1.3.0


Species
- VegfR1/Vegfa_complex: symbol csa252; levels 0-1
- RELA/NFKB1_complex_M2 macrophage: cytoplasm: symbol csa221; levels 0-1
- GNB/GNG/GNAI3_complex: symbol csa266; levels 0-1; fixed
- IKK_complex: symbol csa219; levels 0-1
- CTNNB1/TCF/LEF_complex: symbol csa261; levels 0-1
- NFKB1/TPL2_complex: symbol csa222; levels 0-1; fixed
- NFKBIA/RELA/NFKB1_complex: symbol csa217; levels 0-1; fixed
- CSF1R/CSF1_complex: symbol csa248; levels 0-1
- IL4/IL4Ra_complex: symbol csa253; levels 0-1
- CXCR1/IL8_complex: symbol csa264; levels 0-1
- PRL/PRLR_complex: symbol csa381; levels 0-1
- immune complex_complex: symbol csa216; levels 0-1; fixed
- C5a/C5aR1_complex: symbol csa228; levels 0-1
- RXRa/NUR77_complex: symbol csa232; levels 0-1
- SMAD2/SARA_complex: symbol csa233; levels 0-1; fixed
- p300/SP1_complex: symbol csa238; levels 0-1
- smad4/smad1_complex: symbol csa328; levels 0-1
- SMAD2/SMAD4_complex: symbol csa237; levels 0-1
- STAT3/STAT3_complex: symbol csa243; levels 0-1
- RBL1/E2F4/DP1_complex: symbol csa235; levels 0-1
- NRP1/PLXNA1/sema3A_complex: symbol csa288; levels 0-1; fixed
- IL23R/IL12RB1_complex: symbol csa244; levels 0-1; fixed
- CSFR1R/IL34_complex: symbol csa268; levels 0-1
- IL11Ra/IL6ST/IL11_complex: symbol csa311; levels 0-1; fixed
- VegfR1/vegfb_complex: symbol csa251; levels 0-1
- LIFR/IL6ST/CTF1_complex: symbol csa308; levels 0-1; fixed
- IKK1/IKK2_complex: symbol csa284; levels 0-1
- VegfR2/vegfc/nrp2_complex: symbol csa250; levels 0-1
- vegfc/vegfr3_complex: symbol csa292; levels 0-1
- GSK3b/APC/AXIN1/CTNNB1/CK1A_complex: symbol csa259; levels 0-1; fixed
- RELA/NFKB1_complex_M2 macrophage:nucleus: symbol csa220; levels 0-1
- NLRP3 INFLAMMASOME_complex: symbol csa262; levels 0-1
- CCL21/CCR7_complex: symbol csa274; levels 0-1
- immune complex/CD16a_complex: symbol csa226; levels 0-1
- GNB/GNG_complex: symbol csa265; levels 0-1
- CXCL13/ACKR4_complex: symbol csa277; levels 0-1
- GSK3b/APC/AXIN1/CK1A_complex: symbol csa260; levels 0-1
- EFNB1/EPHB1_complex: symbol csa249; levels 0-1; fixed
- ARI/ARII/bmp6_complex: symbol csa326; levels 0-1; fixed
- RELA/NFKB1/NFKBIE_complex: symbol csa286; levels 0-1; fixed
- GAS6/MERTK_complex: symbol csa380; levels 0-1
- immune complex/CD32b_complex: symbol csa229; levels 0-1
- IL10R1/IL10R2_complex: symbol csa240; levels 0-1; fixed
- FASL/FAS_complex: symbol csa263; levels 0-1
- CD40LG/ITGB1/ITGA1_complex: symbol csa457; levels 0-1; fixed
- IL23R/IL12RB1/IL23_complex: symbol csa246; levels 0-1
- IL17Ra/IL17Rc/IL17F_complex: symbol csa317; levels 0-1; fixed
- TGFBR1/TGFBR2_complex: symbol csa224; levels 0-1; fixed
- immune complex/CD64_complex: symbol csa225; levels 0-1
- HLA-B/LILRB1_complex: symbol csa395; levels 0-1; fixed
- ITGB1/ITGA1_complex: symbol csa295; levels 0-1; fixed
- IL10R1/IL10R2/IL10_complex: symbol csa241; levels 0-1
- STAT6/STAT6_complex: symbol csa256; levels 0-1
- TGFBR1/TGFBR2/TGFB1_complex: symbol csa223; levels 0-1
- GAL/GALR2_complex: symbol csa387; levels 0-1
- GNA12/GNA13_complex: symbol csa389; levels 0-1
- immune complex/CD32a_complex: symbol csa227; levels 0-1
- PLXNB2/MET_complex: symbol csa397; levels 0-1; fixed
- SEMA4/PLXNB2/MET_complex: symbol csa398; levels 0-1
- FZD5/LRP5/wnt5a_complex: symbol csa258; levels 0-1; fixed
- ITGB1/ITGA1/col4a_complex: symbol csa296; levels 0-1
- JAK1/TYK2_complex: symbol csa459; levels 0-1
- WNT5B/FZD1/LRP5_complex: symbol csa400; levels 0-1; fixed
- p38 MAP KINASE_phosphorylated_M2 macrophage:nucleus: symbol sa1962; levels 0-1
- MKK3_phosphorylated: symbol sa1966; levels 0-1
- CREB1_phosphorylated: symbol sa1969; levels 0-1; hgnc 2345; GeneID 1385; hgnc CREB1; Ensembl ENSG00000118260; refseq NM_134442; UniProt P16220 CREB1
- IL15: symbol sa1970; levels 0-1
- c5a: symbol sa1971; levels 0-1; fixed
- NFKBIA_phosphorylated: symbol sa1972; levels 0-1
- p38 MAP KINASE_phosphorylated_M2 macrophage: cytoplasm: symbol sa1973; levels 0-1
- MEKK1: symbol sa1976; levels 0-1; fixed
- TPL2: symbol sa1977; levels 0-1
- NFKB1: symbol sa1978; levels 0-1
- MEK1_phosphorylated: symbol sa1980; levels 0-1
- MEK2_phosphorylated: symbol sa1982; levels 0-1
- ERK1_phosphorylated_M2 macrophage: cytoplasm: symbol sa1985; levels 0-1
- MKK6_phosphorylated: symbol sa1987; levels 0-1
- MKK4_phosphorylated: symbol sa1989; levels 0-1
- MKK7_phosphorylated: symbol sa1991; levels 0-1
- JNK1_phosphorylated_M2 macrophage: cytoplasm: symbol sa1993; levels 0-1
- JNK1_phosphorylated_M2 macrophage:nucleus: symbol sa1994; levels 0-1
- CSF2_rna: symbol sa1996; levels 0-1
- Bcl2_rna: symbol sa2005; levels 0-1
- XIAP: symbol sa2010; levels 0-1
- COX2_rna: symbol sa2015; levels 0-1
- TNFAIP3_rna: symbol sa2018; levels 0-1
- PI3K: symbol sa2022; levels 0-1
- AKT1_phosphorylated: symbol sa2024; levels 0-1
- CASP9: symbol sa2026; levels 0-1
- AKT1: symbol sa2029; levels 0-1
- RAF1: symbol sa2031; levels 0-1
- IRF7: symbol sa2034; levels 0-1
- OPN: symbol sa2035; levels 0-1; fixed
- ERK1_phosphorylated_M2 macrophage:nucleus: symbol sa2036; levels 0-1
- MSK1_phosphorylated: symbol sa2038; levels 0-1
- cFLIP: symbol sa2039; levels 0-1
- ITCH_phosphorylated: symbol sa2041; levels 0-1
- C/EBPb_phosphorylated: symbol sa2043; levels 0-1
- ASK1: symbol sa2045; levels 0-1
- Prkcd: symbol sa2046; levels 0-1
- NFAT5_phosphorylated: symbol sa2047; levels 0-1; UniProt O94916 NFAT5; hgnc 7774; hgnc NFAT5; Ensembl ENSG00000102908; GeneID 10725; refseq NM_138714
- JAG1: symbol sa2054; levels 0-1
- BCL3_rna: symbol sa2056; levels 0-1
- MMP9: symbol sa2060; levels 0-1; Ensembl ENSG00000100985; GeneID 4318; UniProt P14780 MMP9; hgnc MMP9; EC 3.4.24.35; refseq NM_004994; hgnc 7176
- MMP14: symbol sa2065; levels 0-1
- Vegfc_M2 macrophage: extracellular space: symbol sa2068; levels 0-1
- CD32a: symbol sa2072; levels 0-1
- Syk_phosphorylated: symbol sa2074; levels 0-1
- HCK: symbol sa2076; levels 0-1; fixed
- GAB2_phosphorylated: symbol sa2078; levels 0-1; GeneID 9846; UniProt Q9UQC2 GAB2; refseq NM_080491; Ensembl ENSG00000033327; hgnc 14458; hgnc GAB2
- PLCG2: symbol sa2080; levels 0-1
- PIP2_simple_molecule: symbol sa2081; levels 0-1; fixed
- DAG_simple_molecule: symbol sa2082; levels 0-1
- IP3_simple_molecule: symbol sa2083; levels 0-1
- PRKCD: symbol sa2085; levels 0-1
- SHIP1: symbol sa2088; levels 0-1
- BCL2_M2 macrophage:mitochondrion membrane: symbol sa2089; levels 0-1
- BCL2_M2 macrophage:mitochondrion membrane_active: symbol sa2090; levels 0-1
- BAD: symbol sa2091; levels 0-1; fixed
- CASP3: symbol sa2094; levels 0-1
- CASP7: symbol sa2096; levels 0-1
- TRAF1_rna: symbol sa2098; levels 0-1
- MMP3: symbol sa2103; levels 0-1; refseq NM_002422; hgnc MMP3; GeneID 4314; hgnc 7173; Ensembl ENSG00000149968; EC 3.4.24.17; UniProt P08254 MMP3
- CCL20: symbol sa2106; levels 0-1
- CSF1_M2 macrophage: extracellular space: symbol sa2111; levels 0-1
- BAX: symbol sa2113; levels 0-1
- apoptosis_M2_macrophage_phenotype: symbol sa2114; levels 0-1
- angiogenesis_signal_phenotype: symbol sa2115; levels 0-1
- inflammation_signal_phenotype: symbol sa2119; levels 0-1
- Matrix degradation_signal_phenotype: symbol sa2120; levels 0-1
- T cells activation_signal_phenotype: symbol sa2121; levels 0-1
- proliferation/survival_M2_macrophage_phenotype: symbol sa2122; levels 0-1
- MDM2_phosphorylated: symbol sa2126; levels 0-1
- p53_phosphorylated_M2 macrophage: cytoplasm: symbol sa2127; levels 0-1
- BCL2L1: symbol sa2129; levels 0-1
- Mcl1_rna: symbol sa2132; levels 0-1
- FOXO1: symbol sa2135; levels 0-1
- Bim: symbol sa2139; levels 0-1
- c-Myc_rna: symbol sa2142; levels 0-1
- TGFB1_M2 macrophage: extracellular space: symbol sa2143; levels 0-1
- DAXX: symbol sa2145; levels 0-1
- SMAD2_phosphorylated: symbol sa2146; levels 0-1
- SARA: symbol sa2147; levels 0-1
- SMAD4: symbol sa2148; levels 0-1; fixed
- p15_rna: symbol sa2151; levels 0-1
- IL10_M2 macrophage: extracellular space: symbol sa2157; levels 0-1
- STAT3: symbol sa2159; levels 0-1
- IL23_M2 macrophage: extracellular space: symbol sa2161; levels 0-1
- Sirt1: symbol sa2162; levels 0-1; fixed
- klf4: symbol sa2166; levels 0-1
- PPARg_rna: symbol sa2170; levels 0-1
- CASP8: symbol sa2174; levels 0-1
- p53: symbol sa2179; levels 0-1
- cFLIP_ubiquitinated: symbol sa2180; levels 0-1
- IL6_rna: symbol sa2191; levels 0-1
- IFNa_rna: symbol sa2195; levels 0-1
- IFNb_rna: symbol sa2198; levels 0-1
- IL12_rna: symbol sa2214; levels 0-1
- Shc_phosphorylated: symbol sa2218; levels 0-1
- Grb2: symbol sa2220; levels 0-1
- SOS1: symbol sa2222; levels 0-1
- HRAS: symbol sa2223; levels 0-1
- IL4: symbol sa2228; levels 0-1
- CD32b_rna: symbol sa2233; levels 0-1
- CSF1R: symbol sa2235; levels 0-1; fixed
- cMyc: symbol sa2236; levels 0-1
- cMyc_phosphorylated: symbol sa2238; levels 0-1
- VEGFa_M2 macrophage: extracellular space: symbol sa2245; levels 0-1
- Vegfb_M2 macrophage: extracellular space: symbol sa2246; levels 0-1
- Vegfa_rna: symbol sa2248; levels 0-1
- VegfR1: symbol sa2254; levels 0-1; fixed
- IL4R: symbol sa2255; levels 0-1
- STAT6: symbol sa2257; levels 0-1
- TAK1_phosphorylated: symbol sa2263; levels 0-1
- Dvl1: symbol sa2266; levels 0-1
- Rac1: symbol sa2267; levels 0-1
- CTNNB1: symbol sa2270; levels 0-1; hgnc 2514; refseq NM_001098210; GeneID 1499; Ensembl ENSG00000168036; UniProt P35222 CTNNB1; hgnc CTNNB1
- TCF/LEF: symbol sa2271; levels 0-1
- NLK_phosphorylated: symbol sa2273; levels 0-1
- FN1: symbol sa2279; levels 0-1; UniProt P02751 FN1
- NLRP3: symbol sa2283; levels 0-1
- Casp1: symbol sa2284; levels 0-1; fixed
- ASC: symbol sa2285; levels 0-1; fixed
- IL18_M2 macrophage: cytoplasm: symbol sa2286; levels 0-1
- IL18_M2 macrophage: cytoplasm_active: symbol sa2287; levels 0-1
- IL1B: symbol sa2289; levels 0-1
- FAS: symbol sa2291; levels 0-1
- FADD: symbol sa2292; levels 0-1
- IL8_M2 macrophage: extracellular space: symbol sa2296; levels 0-1
- GNAI3: symbol sa2299; levels 0-1
- Src: symbol sa2300; levels 0-1
- HBGEF: symbol sa2304; levels 0-1; fixed
- Vegfc_M2 macrophage: secreted components: symbol sa2435; levels 0-1
- IL23_M2 macrophage: secreted components: symbol sa2436; levels 0-1
- IL10_M2 macrophage: secreted components: symbol sa2437; levels 0-1
- FASL_M2 macrophage: secreted components: symbol sa2439; levels 0-1
- CSF1_M2 macrophage: secreted components: symbol sa2441; levels 0-1
- IL8_M2 macrophage: secreted components: symbol sa2442; levels 0-1
- VEGFa_M2 macrophage: secreted components: symbol sa2443; levels 0-1
- Vegfb_M2 macrophage: secreted components: symbol sa2444; levels 0-1
- IL34: symbol sa2479; levels 0-1; fixed
- CCl21: symbol sa2502; levels 0-1; fixed
- ARRB2: symbol sa2518; levels 0-1
- CD84: symbol sa2534; levels 0-1
- NFKBIE: symbol sa2571; levels 0-1
- IKK2_phosphorylated: symbol sa2572; levels 0-1
- PRKCQ: symbol sa2573; levels 0-1
- SH2D1A: symbol sa2574; levels 0-1; fixed
- IKK1_phosphorylated: symbol sa2577; levels 0-1; fixed
- col4a4: symbol sa2630; levels 0-1; fixed
- col4a3: symbol sa2658; levels 0-1; fixed
- smad1_phosphorylated: symbol sa2781; levels 0-1
- CCL18: symbol sa2802; levels 0-1; fixed
- sema7a: symbol sa2885; levels 0-1
- EDA: symbol sa3136; levels 0-1
- PDGFC: symbol sa3146; levels 0-1
- SEMA4A_M2 macrophage: secreted components: symbol sa3155; levels 0-1
- TGFB1_M2 macrophage: secreted components: symbol sa3184; levels 0-1; fixed
- GAS6: symbol sa3229; levels 0-1; fixed
- PRL: symbol sa3235; levels 0-1; fixed
- gal: symbol sa3267; levels 0-1; fixed
- RHOA: symbol sa3270; levels 0-1
- PTPN6: symbol sa3301; levels 0-1
- SYK: symbol sa3303; levels 0-1
- PIK3AP1_phosphorylated: symbol sa3305; levels 0-1
- SEMA4D: symbol sa3319; levels 0-1; fixed
- ARHGEF12: symbol sa3326; levels 0-1
- CXCL16: symbol sa3641; levels 0-1
- MIF: symbol sa3666; levels 0-1
- col4a5: symbol sa3713; levels 0-1; fixed
- CXCL13: symbol sa3715; levels 0-1; fixed
- SEMA4A_M2 macrophage: extracellular space: symbol sa3719; levels 0-1
- ICOSLG: symbol sa3723; levels 0-1
- CD86: symbol sa3787; levels 0-1
- JAK2: symbol sa3788; levels 0-1
- JAK1: symbol sa3790; levels 0-1
- PTK2: symbol sa3795; levels 0-1
- TRAF3IP2_phosphorylated: symbol sa3796; levels 0-1
- TRAF6_ubiquitinated: symbol sa3798; levels 0-1
- proliferation/survival_signal_phenotype: symbol sa3800; levels 0-1
- apoptosis_signal_phenotype: symbol sa3801; levels 0-1
- Cell chemotaxis/migration_signal_phenotype: symbol sa3802; levels 0-1
- FASL_M2 macrophage: extracellular space: symbol sa3803; levels 0-1
- DUSP1: symbol sa3806; levels 0-1; fixed
- SMAD7: symbol sa3807; levels 0-1; fixed
- p53_phosphorylated_M2 macrophage:nucleus: symbol sa3808; levels 0-1
- mcl1: symbol sa3809; levels 0-1
- CYLD: symbol sa3810; levels 0-1; fixed
- GSK3B: symbol sa3812; levels 0-1

Logical rules
- VegfR1/Vegfa_complex: level 1 if sa2245 = 1 and sa2254 = 1; otherwise 0
   inputs: VEGFa_M2 macrophage: extracellular space (activates), VegfR1 (activates)
   PMID 19707198
- RELA/NFKB1_complex_M2 macrophage: cytoplasm: level 1 if (csa219 = 1 or sa2074 = 1) and csa217 = 1 or csa286 = 1 and csa284 = 1; otherwise 0
   inputs: NFKBIA/RELA/NFKB1_complex (activates), IKK_complex (activates), Syk_phosphorylated (activates), RELA/NFKB1/NFKBIE_complex (activates), IKK1/IKK2_complex (activates)
   PMID 16301742, PMID 12692549, PMID 27014261, PMID 17804627
   Reference hsa04620+4790
- IKK_complex: level 1 if sa2024 = 1 or sa2263 = 1 or sa3798 = 1; otherwise 0
   inputs: AKT1_phosphorylated (activates), TAK1_phosphorylated (activates), TRAF6_ubiquitinated (activates)
   PMID 10837071, PMID 9689078, PMID 18292232, PMID 10795740, PMID 19609947, PMID 22641218
   Reference hsa04620+6885 Reference hsa04151+207 Reference hsa04668+6885
- CTNNB1/TCF/LEF_complex: level 1 if sa2271 = 1 and sa2270 = 1; otherwise 0
   inputs: TCF/LEF (activates), CTNNB1 (activates)
   PMID 22156527
- CSF1R/CSF1_complex: level 1 if sa2235 = 1 and sa2111 = 1; otherwise 0
   inputs: CSF1R (activates), CSF1_M2 macrophage: extracellular space (activates)
   Reference hsa04060+1436
- IL4/IL4Ra_complex: level 1 if sa2228 = 1 and sa2255 = 1; otherwise 0
   inputs: IL4 (activates), IL4R (activates)
   Reference hsa04060+3566
- CXCR1/IL8_complex: level 1 if sa2296 = 1; otherwise 0
   inputs: IL8_M2 macrophage: extracellular space (activates)
   Reference hsa04060+3576
- PRL/PRLR_complex: level 1 if sa3235 = 1; otherwise 0
   inputs: PRL (activates)
- C5a/C5aR1_complex: level 1 if sa1971 = 1; otherwise 0
   inputs: c5a (activates)
- RXRa/NUR77_complex: level 1 if sa2024 = 0; otherwise 0
   inputs: AKT1_phosphorylated (inhibits)
   Reference hsa04151+207
- p300/SP1_complex: level 1 if csa237 = 1; otherwise 0
   inputs: SMAD2/SMAD4_complex (activates)
   Reference hsa04350+6667
- smad4/smad1_complex: level 1 if sa2781 = 1 and sa2148 = 1; otherwise 0
   inputs: smad1_phosphorylated (activates), SMAD4 (activates)
   Reference hsa04350+4089
- SMAD2/SMAD4_complex: level 1 if sa2146 = 1 and sa2148 = 1; otherwise 0
   inputs: SMAD2_phosphorylated (activates), SMAD4 (activates)
   Reference hsa04350+4089
- STAT3/STAT3_complex: level 1 if sa2159 = 1; otherwise 0
   inputs: STAT3 (activates)
   PMID 27734410
- RBL1/E2F4/DP1_complex: level 1 if csa237 = 1; otherwise 0
   inputs: SMAD2/SMAD4_complex (activates)
   Reference hsa04350+5933
- CSFR1R/IL34_complex: level 1 if sa2479 = 1 and sa2235 = 1; otherwise 0
   inputs: IL34 (activates), CSF1R (activates)
   Reference hsa04060+146433
- VegfR1/vegfb_complex: level 1 if sa2246 = 1 and sa2254 = 1; otherwise 0
   inputs: Vegfb_M2 macrophage: extracellular space (activates), VegfR1 (activates)
   PMID 15664381
- IKK1/IKK2_complex: level 1 if sa2577 = 1 and sa2572 = 1; otherwise 0
   inputs: IKK1_phosphorylated (activates), IKK2_phosphorylated (activates)
- VegfR2/vegfc/nrp2_complex: level 1 if sa2068 = 1; otherwise 0
   inputs: Vegfc_M2 macrophage: extracellular space (activates)
   PMID 20705758, PMID 18394556
- vegfc/vegfr3_complex: level 1 if sa2068 = 1; otherwise 0
   inputs: Vegfc_M2 macrophage: extracellular space (activates)
   Reference hsa04010+2324
- RELA/NFKB1_complex_M2 macrophage:nucleus: level 1 if csa221 = 1 and sa2046 = 1 and sa2162 = 0; otherwise 0
   inputs: RELA/NFKB1_complex_M2 macrophage: cytoplasm (activates), Prkcd (activates), Sirt1 (inhibits)
   PMID 9824778, PMID 8630106
- NLRP3 INFLAMMASOME_complex: level 1 if sa2283 = 1 and sa2284 = 1 and sa2285 = 1; otherwise 0
   inputs: NLRP3 (activates), Casp1 (activates), ASC (activates)
   PMID 31036962
- CCL21/CCR7_complex: level 1 if sa2502 = 1; otherwise 0
   inputs: CCl21 (activates)
   Reference hsa04062+1236
- immune complex/CD16a_complex: level 1 if csa216 = 1 and csa228 = 1; otherwise 0
   inputs: immune complex_complex (activates), C5a/C5aR1_complex (activates)
   PMID 31057544, PMID 12488432
- GNB/GNG_complex: level 1 if (csa264 = 1 or csa274 = 1) and csa266 = 1; otherwise 0
   inputs: GNB/GNG/GNAI3_complex (activates), CXCR1/IL8_complex (activates), CCL21/CCR7_complex (activates)
   Reference hsa04062+1230
- CXCL13/ACKR4_complex: level 1 if sa3715 = 1; otherwise 0
   inputs: CXCL13 (activates)
- GSK3b/APC/AXIN1/CK1A_complex: level 1 if csa259 = 1 and sa2266 = 1; otherwise 0
   inputs: GSK3b/APC/AXIN1/CTNNB1/CK1A_complex (activates), Dvl1 (activates)
   Reference hsa04310+1855
- GAS6/MERTK_complex: level 1 if sa3229 = 1; otherwise 0
   inputs: GAS6 (activates)
- immune complex/CD32b_complex: level 1 if csa216 = 1; otherwise 0
   inputs: immune complex_complex (activates)
- FASL/FAS_complex: level 1 if sa3803 = 1 and sa2291 = 1; otherwise 0
   inputs: FASL_M2 macrophage: extracellular space (activates), FAS (activates)
- IL23R/IL12RB1/IL23_complex: level 1 if csa244 = 1 and sa2161 = 1; otherwise 0
   inputs: IL23R/IL12RB1_complex (activates), IL23_M2 macrophage: extracellular space (activates)
   PMID 16622035
- immune complex/CD64_complex: level 1 if csa216 = 1 and csa228 = 1; otherwise 0
   inputs: immune complex_complex (activates), C5a/C5aR1_complex (activates)
   PMID 31057544, PMID 12488432
- IL10R1/IL10R2/IL10_complex: level 1 if csa240 = 1 and sa2157 = 1; otherwise 0
   inputs: IL10R1/IL10R2_complex (activates), IL10_M2 macrophage: extracellular space (activates)
   PMID 27734410
- STAT6/STAT6_complex: level 1 if sa2257 = 1; otherwise 0
   inputs: STAT6 (activates)
   PMID 20668749
- TGFBR1/TGFBR2/TGFB1_complex: level 1 if sa2143 = 1 and csa224 = 1; otherwise 0
   inputs: TGFB1_M2 macrophage: extracellular space (activates), TGFBR1/TGFBR2_complex (activates)
   Reference hsa04350+7040
- GAL/GALR2_complex: level 1 if sa3267 = 1; otherwise 0
   inputs: gal (activates)
   PMID 17604107
- GNA12/GNA13_complex: level 1 if csa387 = 1; otherwise 0
   inputs: GAL/GALR2_complex (activates)
   PMID 109805993
- immune complex/CD32a_complex: level 1 if csa216 = 1 and sa2072 = 1 and csa228 = 1; otherwise 0
   inputs: immune complex_complex (activates), CD32a (activates), C5a/C5aR1_complex (activates)
   PMID 31057544, PMID 12488432
- SEMA4/PLXNB2/MET_complex: level 1 if sa3319 = 1 and csa397 = 1 or sa3719 = 1 and csa397 = 1; otherwise 0
   inputs: SEMA4D (activates), PLXNB2/MET_complex (activates), SEMA4A_M2 macrophage: extracellular space (activates)
   Reference hsa04360+10507
- ITGB1/ITGA1/col4a_complex: level 1 if sa2630 = 1 and csa295 = 1 or sa3713 = 1 and csa295 = 1; otherwise 0
   inputs: col4a4 (activates), ITGB1/ITGA1_complex (activates), col4a5 (activates)
   Reference hsa04151+3688
- JAK1/TYK2_complex: level 1 if csa246 = 1 or csa241 = 1 or csa253 = 1; otherwise 0
   inputs: IL23R/IL12RB1/IL23_complex (activates), IL10R1/IL10R2/IL10_complex (activates), IL4/IL4Ra_complex (activates)
   PMID 16622035, PMID 27734410, PMID 7721895
- p38 MAP KINASE_phosphorylated_M2 macrophage:nucleus: level 1 if sa1973 = 1; otherwise 0
   inputs: p38 MAP KINASE_phosphorylated_M2 macrophage: cytoplasm (activates)
   PMID 18006472
- MKK3_phosphorylated: level 1 if sa2045 = 1; otherwise 0
   inputs: ASK1 (activates)
   PMID 11274345, PMID 31780630
   Reference hsa04620+5608
- CREB1_phosphorylated: level 1 if sa3812 = 0; otherwise 0
   inputs: GSK3B (inhibits)
   PMID 16150701, PMID 28593137
   Reference hsa04024+5594 Reference hsa04151+207 Reference hsa04668+8986
- IL15: level 1 if csa220 = 1 and sa1969 = 1 and sa2043 = 1; otherwise 0
   inputs: RELA/NFKB1_complex_M2 macrophage:nucleus (activates), CREB1_phosphorylated (activates), C/EBPb_phosphorylated (activates)
   PMID 12673201
   Reference hsa04668+3600
- NFKBIA_phosphorylated: level 1 if (csa219 = 1 or sa2074 = 1) and csa217 = 1; otherwise 0
   inputs: NFKBIA/RELA/NFKB1_complex (activates), IKK_complex (activates), Syk_phosphorylated (activates)
   PMID 16301742, PMID 12692549, PMID 27014261, PMID 17804627
   Reference hsa04620+4790
- p38 MAP KINASE_phosphorylated_M2 macrophage: cytoplasm: level 1 if (sa1966 = 1 or sa1987 = 1 or csa228 = 1) and sa3806 = 0; otherwise 0
   inputs: MKK3_phosphorylated (activates), MKK6_phosphorylated (activates), C5a/C5aR1_complex (activates), DUSP1 (inhibits)
   PMID 10811125, PMID 15313431, PMID 11585703, PMID 12893778
   Reference hsa04620+5606
- TPL2: level 1 if csa222 = 1 and csa219 = 1; otherwise 0
   inputs: NFKB1/TPL2_complex (activates), IKK_complex (activates)
   PMID 12667451
   Reference hsa04620+1326
- NFKB1: level 1 if csa222 = 1 and csa219 = 1; otherwise 0
   inputs: NFKB1/TPL2_complex (activates), IKK_complex (activates)
   PMID 12667451
   Reference hsa04620+1326
- MEK1_phosphorylated: level 1 if sa1977 = 1 or sa2031 = 1; otherwise 0
   inputs: TPL2 (activates), RAF1 (activates)
   Reference hsa04620+5604
- MEK2_phosphorylated: level 1 if sa1977 = 1 or sa2031 = 1; otherwise 0
   inputs: TPL2 (activates), RAF1 (activates)
   Reference hsa04620+5605 Reference hsa04151+5894
- ERK1_phosphorylated_M2 macrophage: cytoplasm: level 1 if sa1980 = 1 or sa1982 = 1 or csa228 = 1; otherwise 0
   inputs: MEK1_phosphorylated (activates), MEK2_phosphorylated (activates), C5a/C5aR1_complex (activates)
   PMID 15313431, PMID 10683440
   Reference hsa04620+5594
- MKK6_phosphorylated: level 1 if sa2045 = 1; otherwise 0
   inputs: ASK1 (activates)
   PMID 31780630
   Reference hsa04620+5608
- MKK4_phosphorylated: level 1 if sa2045 = 1 or sa1976 = 1; otherwise 0
   inputs: ASK1 (activates), MEKK1 (activates)
   PMID 19351724, PMID 12456688
   Reference hsa04620+6885
- MKK7_phosphorylated: level 1 if sa2045 = 1; otherwise 0
   inputs: ASK1 (activates)
   PMID 19351724
   Reference hsa04620+6885
- JNK1_phosphorylated_M2 macrophage: cytoplasm: level 1 if sa1991 = 1 or sa1989 = 1 or sa2045 = 1 or sa2267 = 1; otherwise 0
   inputs: MKK7_phosphorylated (activates), MKK4_phosphorylated (activates), ASK1 (activates), Rac1 (activates)
   PMID 12893778, PMID 19671746
   Reference hsa04620+5599 Reference hsa04210+4217
- JNK1_phosphorylated_M2 macrophage:nucleus: level 1 if sa1993 = 1; otherwise 0
   inputs: JNK1_phosphorylated_M2 macrophage: cytoplasm (activates)
- CSF2_rna: level 1 if csa220 = 1 and sa1969 = 1 and sa2043 = 1 and sa2047 = 1; otherwise 0
   inputs: RELA/NFKB1_complex_M2 macrophage:nucleus (activates), CREB1_phosphorylated (activates), C/EBPb_phosphorylated (activates), NFAT5_phosphorylated (activates)
   PMID 2406568, PMID 28396011
   Reference hsa04668+K05427 Reference hsa04668+1437
- Bcl2_rna: level 1 if csa220 = 1; otherwise 0
   inputs: RELA/NFKB1_complex_M2 macrophage:nucleus (activates)
   Reference hsa04064+596 Reference hsa04630+596
- XIAP: level 1 if csa220 = 1; otherwise 0
   inputs: RELA/NFKB1_complex_M2 macrophage:nucleus (activates)
   Reference hsa04064+331
- COX2_rna: level 1 if csa220 = 1 and sa2047 = 1; otherwise 0
   inputs: RELA/NFKB1_complex_M2 macrophage:nucleus (activates), NFAT5_phosphorylated (activates)
   PMID 22312110
   Reference hsa04064+5743
- TNFAIP3_rna: level 1 if csa220 = 1 and sa1969 = 1 and sa2043 = 1; otherwise 0
   inputs: RELA/NFKB1_complex_M2 macrophage:nucleus (activates), CREB1_phosphorylated (activates), C/EBPb_phosphorylated (activates)
   Reference hsa04064+7128 Reference hsa04668+K11859
- PI3K: level 1 if (sa2074 = 1 or csa228 = 1 or sa2078 = 1 or sa2223 = 1 or csa248 = 1 or csa251 = 1 or csa252 = 1 or csa250 = 1 or csa223 = 1 or sa2300 = 1 or csa265 = 1 or csa380 = 1 or sa3305 = 1 or csa457 = 1 or sa3795 = 1 or csa459 = 1 or sa3798 = 1) and sa2088 = 0 and sa3301 = 0; otherwise 0
   inputs: Syk_phosphorylated (activates), C5a/C5aR1_complex (activates), SHIP1 (inhibits), GAB2_phosphorylated (activates), HRAS (activates), CSF1R/CSF1_complex (activates), VegfR1/vegfb_complex (activates), VegfR1/Vegfa_complex (activates), VegfR2/vegfc/nrp2_complex (activates), TGFBR1/TGFBR2/TGFB1_complex (activates), Src (activates), GNB/GNG_complex (activates), GAS6/MERTK_complex (activates), PIK3AP1_phosphorylated (activates), CD40LG/ITGB1/ITGA1_complex (activates), PTK2 (activates), JAK1/TYK2_complex (activates), TRAF6_ubiquitinated (activates), PTPN6 (inhibits)
   PMID 29729098, PMID 27014261, PMID 29710512, PMID 20173116, PMID 11289110, PMID 31547193
   Reference hsa04620+5879 Reference hsa04666+6850 Reference hsa04666+9846 Reference hsa04666+3635 Reference hsa04151+3716 Reference hsa04151+3716